Organism: Homo sapiens

Regulation collected from pathway and interaction resources:
- IRF1 (Interferon regulatory factor 1) induces transcription of [this gene product] [DoRothEA-A, ExTRI, GEREDB, HOCOMOCO, HTRI, HTRIdb, JASPAR, TRRUST, DoRothEA confidence A; PMID 12020827, 12835654]
- USF1 (Upstream stimulatory factor 1) induces transcription of [this gene product] [DoRothEA-A, HTRI, HTRIdb, RegNetwork, TRED, DoRothEA confidence A; PMID 12835654]
- hsa-miR-548i targets the mRNA of [this gene product] [miRTarBase; PMID 36926413]
- Binding partners, no direction known: ABL1 [DOMINO, SPIKE; PMID 17474147]; CRK [DOMINO, SPIKE; PMID 17474147]; SRC [DOMINO, SPIKE; PMID 17474147]

Intercellular roles and location: ecm, extracellular, intracellular, ligand, secreted
NetPath pathways: T Cell Receptor (TCR)

Target: OGN
Identifier: P20774
Protein name: Mimecan